MNXR107745: 2-amino-4-hydroxypteridine aminohydrolase

Reaction: H(+) (MNXM1) + 2-amino-4-hydroxypteridine (MNXM2922) + H2O (WATER) = NH4(+) (MNXM729302) + 2,4-dihydroxypteridine (MNXM731254)
Mass and charge balanced.
EC numbers: 3.5.4.11 (pterin deaminase)

The same reaction in each source database:
- KEGG R02815 (2-amino-4-hydroxypteridine aminohydrolase): Pterin + H2O <=> 2,4-Dihydroxypteridine + Ammonia
- Rhea 11904: 2-amino-4-hydroxypteridine + H2O + H(+) = 2,4-dihydroxypteridine + NH4(+)
- SABIO-RK 2683: H2O + Pterin = NH3 + 2,4-Dihydroxypteridine
- ModelSEED rxn02024 (2-Amino-4-hydroxypteridine aminohydrolase; 2-amino-4-hydroxypteridine aminohydrolase; R02815; acrasinase; pterin deaminase): H2O + Pterin = NH3 + Lumazine
- ModelSEED rxn46024: H2O + Pterin = Lumazine + NH4+
